MNXR156447: Exchange of Kinetensin 1-3

Reaction: Kinetensin 1-3 (MNXM744507) [side 1] = Kinetensin 1-3 (MNXM744507) [side 2]
Mass and charge balanced. Transport between compartments.
Compounds:
- Kinetensin 1-3 (MNXM744507; chebi:174809), C15H30N6O4, charge 0, SMILES CC[C@H](C)[C@H](N)C(=O)N[C@@H](C)C(=O)N[C@H](CCCN=C(N)N)C(=O)O

The same reaction in each source database:
- BiGG EX_CE5787_e (Exchange of Kinetensin 1-3): Kinetensin 1-3 [model boundary] = Kinetensin 1-3 [extracellular]
